Organism: Homo sapiens
Source: miRTarBase
Content: experimentally tested microRNA to target interactions; genes are those of the organism named

Repressed targets with strong evidence (1):
- ATP2B4 (ATPase plasma membrane Ca2+ transporting 4): Luciferase reporter assay, Western blotting, qRT-PCR, Immunofluorescence, Flow cytometry, Immunocytochemistry (ICC) (site UCGAGUUAUGUUUCCAAGGGCUUGC); PMID 36091107

Weak evidence from HITS-CLIP, PMID 19536157 (6):
MACROH2A1 PAQR7 PLEKHG4 SPRTN TMEM174 ZBTB25

Weak evidence from HITS-CLIP, PMID 23313552 (6):
EOGT, NAP1L4, PIM1, REL, TMPO, WAC

Weak evidence from HITS-CLIP, PMID 23706177 (1):
- DNAJC28 (DnaJ heat shock protein family (Hsp40) member C28)

Weak evidence from HITS-CLIP, PMID 23824327 (11):
- MRRF (mitochondrial ribosome recycling factor)
- SPATA13 (spermatogenesis associated 13)
- NFAT5 (nuclear factor of activated T cells 5)
- AGPS (alkylglycerone phosphate synthase)
- SMNDC1 (survival motor neuron domain containing 1)
- NACC1 (nucleus accumbens associated 1)
- LIMCH1 (LIM and calponin homology domains 1)
- PCDH7 (protocadherin 7)
- ACTR2 (actin related protein 2)
- TRIM14 (tripartite motif containing 14)
- WNT16 (Wnt family member 16)

Weak evidence from HITS-CLIP, PMID 24906430 (1):
TNIP3

Weak evidence from HITS-CLIP, PMID 27418678 (4):
ONECUT3 SEZ6 ZNF730 NDRG4

Weak evidence from PAR-CLIP, PMID 20371350 (5):
- AAK1 (AP2 associated kinase 1)
- SPTY2D1 (SPT2 chromatin protein domain containing 1)
- TM2D2 (TM2 domain containing 2)
- SLFN11 (schlafen family member 11)
- GATAD2A (GATA zinc finger domain containing 2A)

Weak evidence from PAR-CLIP, PMID 21572407 (7):
- PEX11B (peroxisomal biogenesis factor 11 beta)
- GABPA (GA binding protein transcription factor subunit alpha)
- GLO1 (glyoxalase I)
- RAP1B (RAP1B, member of RAS oncogene family)
- ARF1 (ARF GTPase 1)
- EDEM1 (ER degradation enhancing alpha-mannosidase like protein 1)
- MAPK1 (mitogen-activated protein kinase 1)

Weak evidence from PAR-CLIP, PMID 22012620 (10):
ANGEL2 COG5 DCAKD DSTYK JRKL KMT5A MAD2L1 MCMDC2 RAB32 SHISA9

Weak evidence from PAR-CLIP, PMID 22100165 (1):
MSANTD3

Weak evidence from PAR-CLIP, PMID 23446348 (8):
- DCAF7 (DDB1 and CUL4 associated factor 7)
- FKBP1A (FKBP prolyl isomerase 1A)
- G3BP2 (G3BP stress granule assembly factor 2)
- PABPN1 (poly(A) binding protein nuclear 1)
- PDPK1 (3-phosphoinositide dependent protein kinase 1)
- POM121C (POM121 transmembrane nucleoporin C)
- TULP4 (TUB like protein 4)
- TVP23A (trans-golgi network vesicle protein 23 homolog A)

Weak evidence from PAR-CLIP, PMID 23592263 (12):
- RAD50 (RAD50 double strand break repair protein)
- TMEM50B (transmembrane protein 50B)
- CELF1 (CUGBP Elav-like family member 1)
- TMEM43 (transmembrane protein 43)
- CCND1 (cyclin D1)
- HMGXB4 (HMG-box containing 4)
- NCBP3 (nuclear cap binding subunit 3)
- MAP2K4 (mitogen-activated protein kinase kinase 4)
- KLK10 (kallikrein related peptidase 10)
- SF3B3 (splicing factor 3b subunit 3)
- B3GALT5 (beta-1,3-galactosyltransferase 5)
- SERP1 (stress associated endoplasmic reticulum protein 1)

Weak evidence from PAR-CLIP, PMID 26701625 (9):
- ACACA (acetyl-CoA carboxylase alpha)
- BRWD1 (bromodomain and WD repeat domain containing 1)
- ELFN2 (extracellular leucine rich repeat and fibronectin type III domain containing 2)
- HMGA2 (high mobility group AT-hook 2)
- NSUN4 (NOP2/Sun RNA methyltransferase 4)
- SOCS7 (suppressor of cytokine signaling 7)
- SRD5A3 (steroid 5 alpha-reductase 3)
- SRSF2 (serine and arginine rich splicing factor 2)
- WASF2 (WASP family member 2)

Weak evidence from PAR-CLIP, PMID 27292025 (3):
- FHL2 (four and a half LIM domains 2)
- HNRNPA3 (heterogeneous nuclear ribonucleoprotein A3)
- TRMT112 (tRNA methyltransferase activator subunit 11-2)

microRNA: hsa-miR-4261
